MIR769 (Homo sapiens): relations recorded in Comparative Toxicogenomics Database

MIR769 is affected by sodium arsenite [PMID 34032870].